1,4-dihydroxy-2-naphthoate biosynthesis in Mycolicibacterium paratuberculosis (strain ATCC BAA-968 / K-10) (Mycobacterium paratuberculosis)

Class: Quinol/quinone metabolism

Sub-pathway: 1,4-dihydroxy-2-naphthoate from chorismate
Step 2 of 7: 2-succinyl-5-enolpyruvyl-6-hydroxy-3-cyclohexene-1-carboxylate synthase, gene menD (MAP_4052), UniProt Q73SM1, EC 2.2.1.9
  isochorismate + 2-oxoglutarate + H(+) = 5-enolpyruvoyl-6-hydroxy-2-succinyl-cyclohex-3-ene-1-carboxylate + CO2 [RHEA:25593]
  Cofactors: Mg(2+), Mn(2+), thiamine diphosphate
  Evidence for the pathway: by sequence model
